ModelSEED biochemistry: EC 3.6.1 (part 2 of 4)

299 reactions.

dUTP nucleotidohydrolase (rxn01677): H2O + dUTP => Phosphate + H+ + dUDP. EC 3.6.1.15, 3.6.1.39; dG'0 -6.7 +/- 1.5 kcal/mol (dGPredictor); KEGG R02330; MetaCyc NUCLEOSIDE-TRIPHOSPHATASE-RXN, RXN-14219; BiGG NTP8; Rhea 64968, 64969, 64970, 64971; also called nucleoside 5-triphosphatase; nucleoside triphosphate phosphohydrolase; nucleoside-5-triphosphate phosphohydrolase; nucleoside-triphosphatase
nucleoside-triphosphatase (dITP) (rxn09011): H2O + dITP => Phosphate + H+ + dIDP. EC 3.6.1.15; dG'0 -6.7 +/- 1.5 kcal/mol (dGPredictor); BiGG NTP11; Rhea 30859, 30860, 30861, 30862
nucleoside triphosphate phosphohydrolase (rxn09516): H2O + dGTP => Phosphate + H+ + dGDP. EC 3.6.1.15; dG'0 -6.7 +/- 1.5 kcal/mol (dGPredictor); MetaCyc NUCLEOSIDE-TRIPHOSPHATASE-RXN, RXN-14217; BiGG NTP4; Rhea 64936, 64937, 64938, 64939; also called nucleoside 5-triphosphatase; nucleoside-5-triphosphate phosphohydrolase; nucleoside-triphosphatase; nucleoside-triphosphatase (dGTP)
nucleoside triphosphate phosphohydrolase (rxn10583): H2O + dATP => Phosphate + H+ + dADP. EC 3.6.1.15; dG'0 -7.1 +/- 1.5 kcal/mol (dGPredictor); MetaCyc NUCLEOSIDE-TRIPHOSPHATASE-RXN, RXN-14214; BiGG NTP2; Rhea 51908, 51909, 51910, 51911; also called nucleoside 5-triphosphatase; nucleoside-5-triphosphate phosphohydrolase; nucleoside-triphosphatase; nucleoside-triphosphatase (dATP)
nucleoside triphosphate phosphohydrolase (rxn10584): H2O + dCTP => Phosphate + H+ + dCDP. EC 3.6.1.15; dG'0 -6.7 +/- 1.5 kcal/mol (dGPredictor); MetaCyc NUCLEOSIDE-TRIPHOSPHATASE-RXN, RXN-14216; BiGG NTP6; Rhea 64948, 64949, 64950, 64951; also called nucleoside 5-triphosphatase; nucleoside-5-triphosphate phosphohydrolase; nucleoside-triphosphatase; nucleoside-triphosphatase (dCTP)
Model-specific reaction, used to affect ATP levels by converting ADT to ATP (rxn11300): H2O + ATP => ADP + Phosphate + H+. EC 3.6.1.15, 3.6.1.3, 3.6.1.5, 3.6.1.8, 3.6.3.1, 3.6.3.10, 3.6.3.11, 3.6.3.12, 3.6.3.14, 3.6.3.15, 3.6.3.16, 3.6.3.17, 3.6.3.18, 3.6.3.19, 3.6.3.2, 3.6.3.20, 3.6.3.21, 3.6.3.22, 3.6.3.23, 3.6.3.24, 3.6.3.25, 3.6.3.26, 3.6.3.27, 3.6.3.28, 3.6.3.29, 3.6.3.3, 3.6.3.30, 3.6.3.31, 3.6.3.32, 3.6.3.33, 3.6.3.34, 3.6.3.35, 3.6.3.36, 3.6.3.37, 3.6.3.38, 3.6.3.39, 3.6.3.4, 3.6.3.40, 3.6.3.41, 3.6.3.42, 3.6.3.43, 3.6.3.44, 3.6.3.46, 3.6.3.47, 3.6.3.48, 3.6.3.49, 3.6.3.5, 3.6.3.50, 3.6.3.51, 3.6.3.52, 3.6.3.53, 3.6.3.54, 3.6.3.55, 3.6.3.6, 3.6.3.7, 3.6.3.8, 3.6.3.9, 3.6.4.1, 3.6.4.10, 3.6.4.11, 3.6.4.12, 3.6.4.13, 3.6.4.2, 3.6.4.3, 3.6.4.4, 3.6.4.5, 3.6.4.6, 3.6.4.7, 3.6.4.8, 3.6.4.9, 5.6.1.c, 5.6.1.d, 5.6.1.f, 5.6.1.g, 7.3.2.a, 7.3.2.f, 7.5.2.h, 7.5.2.j, 7.5.2.l, 7.6.2.c, 7.6.2.f; dG'0 -6.2 +/- 0.0 kcal/mol (openTECR); KEGG R00086, R10531; MetaCyc 3.6.3.11-RXN, 3.6.4.1-RXN, 3.6.4.11-RXN, 3.6.4.2-RXN, 3.6.4.3-RXN, 3.6.4.4-RXN; BiGG ATPM, ATPOBJ, FATP, NTP1, U214; Rhea 13065, 13066, 13067, 13068; also called ATP maintanence; ATP maintenance requirement; ATP maintenance requirment; ATP phosphohydrolase; obsolete duplicate of rxn00062, rxn27586, rxn27587, rxn27588, rxn27616, rxn38021, rxn38022, rxn38023, rxn38233
heterotrimeric G-protein GTPase (rxn18911): H2O + GTP => Phosphate + GDP + H+. EC 3.6.1.15, 3.6.1.5, 3.6.5.1, 3.6.5.2, 3.6.5.3, 3.6.5.4, 3.6.5.5, 3.6.5.6; dG'0 -6.7 +/- 1.5 kcal/mol (dGPredictor); KEGG R00335; MetaCyc 3.6.5.1-RXN, 3.6.5.2-RXN, 3.6.5.3-RXN, 3.6.5.4-RXN, 3.6.5.5-RXN, 3.6.5.6-RXN; BiGG NTP3, NTP3pp; Rhea 19669, 19670, 19671, 19672; also called GTP phosphohydrolase; GTP phosphohydrolase (cell-regulating); GTP phosphohydrolase (signalling); GTP phosphohydrolase (vesicle-releasing); obsolete duplicate of rxn00241, rxn27617, rxn32003, rxn32004, rxn32006, rxn37993, rxn37994, rxn38229, rxn38239
nucleoside triphosphate phosphohydrolase (rxn20465): H2O + Nucleoside-Triphosphates <=> Phosphate + H+ + Nucleoside-Diphosphates. EC 3.6.1.15; MetaCyc NUCLEOSIDE-TRIPHOSPHATASE-RXN; also called nucleoside 5-triphosphatase; nucleoside-5-triphosphate phosphohydrolase; nucleoside-triphosphatase; unspecific diphosphate phosphohydrolase
unspecific diphosphate phosphohydrolase (rxn22518): H2O + CTP => Phosphate + H+ + CDP. EC 3.6.1.15, 3.6.1.5; dG'0 -6.7 +/- 1.5 kcal/mol (dGPredictor); KEGG R00569; MetaCyc NUCLEOSIDE-TRIPHOSPHATASE-RXN, RXN-12195; BiGG NTP5; Rhea 29387, 29388, 29389, 29390; also called CTP diphosphohydrolase; CTP phosphohydrolase; nucleoside-triphosphatase (CTP); obsolete duplicate of rxn00408, rxn38192, rxn38200, rxn38208, rxn38216, rxn38224, rxn38234
3.6.4.9-RXN.d (rxn27586): H2O + ATP => ADP + Phosphate + H+. EC 3.6.1.15, 3.6.1.3, 3.6.1.5, 3.6.1.8, 3.6.3.1, 3.6.3.10, 3.6.3.11, 3.6.3.12, 3.6.3.14, 3.6.3.15, 3.6.3.16, 3.6.3.17, 3.6.3.18, 3.6.3.19, 3.6.3.2, 3.6.3.20, 3.6.3.21, 3.6.3.22, 3.6.3.23, 3.6.3.24, 3.6.3.25, 3.6.3.26, 3.6.3.27, 3.6.3.28, 3.6.3.29, 3.6.3.3, 3.6.3.30, 3.6.3.31, 3.6.3.32, 3.6.3.33, 3.6.3.34, 3.6.3.35, 3.6.3.36, 3.6.3.37, 3.6.3.38, 3.6.3.39, 3.6.3.4, 3.6.3.40, 3.6.3.41, 3.6.3.42, 3.6.3.43, 3.6.3.44, 3.6.3.46, 3.6.3.47, 3.6.3.48, 3.6.3.49, 3.6.3.5, 3.6.3.50, 3.6.3.51, 3.6.3.52, 3.6.3.53, 3.6.3.54, 3.6.3.55, 3.6.3.6, 3.6.3.7, 3.6.3.8, 3.6.3.9, 3.6.4.1, 3.6.4.10, 3.6.4.11, 3.6.4.12, 3.6.4.13, 3.6.4.2, 3.6.4.3, 3.6.4.4, 3.6.4.5, 3.6.4.6, 3.6.4.7, 3.6.4.8, 3.6.4.9, 5.6.1.c, 5.6.1.d, 5.6.1.f, 5.6.1.g, 7.3.2.a, 7.3.2.f, 7.5.2.h, 7.5.2.j, 7.5.2.l, 7.6.2.c, 7.6.2.f; dG'0 -6.2 +/- 0.0 kcal/mol (openTECR); KEGG R00086, R10531; MetaCyc 3.6.3.11-RXN, 3.6.4.1-RXN, 3.6.4.11-RXN, 3.6.4.2-RXN, 3.6.4.3-RXN, 3.6.4.4-RXN; BiGG ATPM, ATPOBJ, FATP, NTP1, U214; Rhea 13065, 13066, 13067, 13068; also called ATP maintanence; ATP maintenance requirement; ATP maintenance requirment; ATP phosphohydrolase; obsolete duplicate of rxn00062, rxn11300, rxn27587, rxn27588, rxn27616, rxn38021, rxn38022, rxn38023, rxn38233
ATPase (rxn27587): H2O + ATP => ADP + Phosphate + H+. EC 3.6.1.15, 3.6.1.3, 3.6.1.5, 3.6.1.8, 3.6.3.1, 3.6.3.10, 3.6.3.11, 3.6.3.12, 3.6.3.14, 3.6.3.15, 3.6.3.16, 3.6.3.17, 3.6.3.18, 3.6.3.19, 3.6.3.2, 3.6.3.20, 3.6.3.21, 3.6.3.22, 3.6.3.23, 3.6.3.24, 3.6.3.25, 3.6.3.26, 3.6.3.27, 3.6.3.28, 3.6.3.29, 3.6.3.3, 3.6.3.30, 3.6.3.31, 3.6.3.32, 3.6.3.33, 3.6.3.34, 3.6.3.35, 3.6.3.36, 3.6.3.37, 3.6.3.38, 3.6.3.39, 3.6.3.4, 3.6.3.40, 3.6.3.41, 3.6.3.42, 3.6.3.43, 3.6.3.44, 3.6.3.46, 3.6.3.47, 3.6.3.48, 3.6.3.49, 3.6.3.5, 3.6.3.50, 3.6.3.51, 3.6.3.52, 3.6.3.53, 3.6.3.54, 3.6.3.55, 3.6.3.6, 3.6.3.7, 3.6.3.8, 3.6.3.9, 3.6.4.1, 3.6.4.10, 3.6.4.11, 3.6.4.12, 3.6.4.13, 3.6.4.2, 3.6.4.3, 3.6.4.4, 3.6.4.5, 3.6.4.6, 3.6.4.7, 3.6.4.8, 3.6.4.9, 5.6.1.c, 5.6.1.d, 5.6.1.f, 5.6.1.g, 7.3.2.a, 7.3.2.f, 7.5.2.h, 7.5.2.j, 7.5.2.l, 7.6.2.c, 7.6.2.f; dG'0 -6.2 +/- 0.0 kcal/mol (openTECR); KEGG R00086, R10531; MetaCyc 3.6.3.11-RXN, 3.6.4.1-RXN, 3.6.4.11-RXN, 3.6.4.2-RXN, 3.6.4.3-RXN, 3.6.4.4-RXN; BiGG ATPM, ATPOBJ, FATP, NTP1, U214; Rhea 13065, 13066, 13067, 13068; also called ATP maintanence; ATP maintenance requirement; ATP maintenance requirment; ATP phosphohydrolase; obsolete duplicate of rxn00062, rxn11300, rxn27586, rxn27588, rxn27616, rxn38021, rxn38022, rxn38023, rxn38233
Microtubule-severing ATPase (rxn27588): H2O + ATP => ADP + Phosphate + H+. EC 3.6.1.15, 3.6.1.3, 3.6.1.5, 3.6.1.8, 3.6.3.1, 3.6.3.10, 3.6.3.11, 3.6.3.12, 3.6.3.14, 3.6.3.15, 3.6.3.16, 3.6.3.17, 3.6.3.18, 3.6.3.19, 3.6.3.2, 3.6.3.20, 3.6.3.21, 3.6.3.22, 3.6.3.23, 3.6.3.24, 3.6.3.25, 3.6.3.26, 3.6.3.27, 3.6.3.28, 3.6.3.29, 3.6.3.3, 3.6.3.30, 3.6.3.31, 3.6.3.32, 3.6.3.33, 3.6.3.34, 3.6.3.35, 3.6.3.36, 3.6.3.37, 3.6.3.38, 3.6.3.39, 3.6.3.4, 3.6.3.40, 3.6.3.41, 3.6.3.42, 3.6.3.43, 3.6.3.44, 3.6.3.46, 3.6.3.47, 3.6.3.48, 3.6.3.49, 3.6.3.5, 3.6.3.50, 3.6.3.51, 3.6.3.52, 3.6.3.53, 3.6.3.54, 3.6.3.55, 3.6.3.6, 3.6.3.7, 3.6.3.8, 3.6.3.9, 3.6.4.1, 3.6.4.10, 3.6.4.11, 3.6.4.12, 3.6.4.13, 3.6.4.2, 3.6.4.3, 3.6.4.4, 3.6.4.5, 3.6.4.6, 3.6.4.7, 3.6.4.8, 3.6.4.9, 5.6.1.c, 5.6.1.d, 5.6.1.f, 5.6.1.g, 7.3.2.a, 7.3.2.f, 7.5.2.h, 7.5.2.j, 7.5.2.l, 7.6.2.c, 7.6.2.f; dG'0 -6.2 +/- 0.0 kcal/mol (openTECR); KEGG R00086, R10531; MetaCyc 3.6.3.11-RXN, 3.6.4.1-RXN, 3.6.4.11-RXN, 3.6.4.2-RXN, 3.6.4.3-RXN, 3.6.4.4-RXN; BiGG ATPM, ATPOBJ, FATP, NTP1, U214; Rhea 13065, 13066, 13067, 13068; also called ATP maintanence; ATP maintenance requirement; ATP maintenance requirment; ATP phosphohydrolase; obsolete duplicate of rxn00062, rxn11300, rxn27586, rxn27587, rxn27616, rxn38021, rxn38022, rxn38023, rxn38233
ATPase (rxn27616): H2O + ATP => ADP + Phosphate + H+. EC 3.6.1.15, 3.6.1.3, 3.6.1.5, 3.6.1.8, 3.6.3.1, 3.6.3.10, 3.6.3.11, 3.6.3.12, 3.6.3.14, 3.6.3.15, 3.6.3.16, 3.6.3.17, 3.6.3.18, 3.6.3.19, 3.6.3.2, 3.6.3.20, 3.6.3.21, 3.6.3.22, 3.6.3.23, 3.6.3.24, 3.6.3.25, 3.6.3.26, 3.6.3.27, 3.6.3.28, 3.6.3.29, 3.6.3.3, 3.6.3.30, 3.6.3.31, 3.6.3.32, 3.6.3.33, 3.6.3.34, 3.6.3.35, 3.6.3.36, 3.6.3.37, 3.6.3.38, 3.6.3.39, 3.6.3.4, 3.6.3.40, 3.6.3.41, 3.6.3.42, 3.6.3.43, 3.6.3.44, 3.6.3.46, 3.6.3.47, 3.6.3.48, 3.6.3.49, 3.6.3.5, 3.6.3.50, 3.6.3.51, 3.6.3.52, 3.6.3.53, 3.6.3.54, 3.6.3.55, 3.6.3.6, 3.6.3.7, 3.6.3.8, 3.6.3.9, 3.6.4.1, 3.6.4.10, 3.6.4.11, 3.6.4.12, 3.6.4.13, 3.6.4.2, 3.6.4.3, 3.6.4.4, 3.6.4.5, 3.6.4.6, 3.6.4.7, 3.6.4.8, 3.6.4.9, 5.6.1.c, 5.6.1.d, 5.6.1.f, 5.6.1.g, 7.3.2.a, 7.3.2.f, 7.5.2.h, 7.5.2.j, 7.5.2.l, 7.6.2.c, 7.6.2.f; dG'0 -6.2 +/- 0.0 kcal/mol (openTECR); KEGG R00086, R10531; MetaCyc 3.6.3.11-RXN, 3.6.4.1-RXN, 3.6.4.11-RXN, 3.6.4.2-RXN, 3.6.4.3-RXN, 3.6.4.4-RXN; BiGG ATPM, ATPOBJ, FATP, NTP1, U214; Rhea 13065, 13066, 13067, 13068; also called ATP maintanence; ATP maintenance requirement; ATP maintenance requirment; ATP phosphohydrolase; obsolete duplicate of rxn00062, rxn11300, rxn27586, rxn27587, rxn27588, rxn38021, rxn38022, rxn38023, rxn38233
3.6.5.1-RXN.d (rxn27617): H2O + GTP => Phosphate + GDP + H+. EC 3.6.1.15, 3.6.1.5, 3.6.5.1, 3.6.5.2, 3.6.5.3, 3.6.5.4, 3.6.5.5, 3.6.5.6; dG'0 -6.7 +/- 1.5 kcal/mol (dGPredictor); KEGG R00335; MetaCyc 3.6.5.1-RXN, 3.6.5.2-RXN, 3.6.5.3-RXN, 3.6.5.4-RXN, 3.6.5.5-RXN, 3.6.5.6-RXN; BiGG NTP3, NTP3pp; Rhea 19669, 19670, 19671, 19672; also called GTP phosphohydrolase; GTP phosphohydrolase (cell-regulating); GTP phosphohydrolase (signalling); GTP phosphohydrolase (vesicle-releasing); obsolete duplicate of rxn00241, rxn18911, rxn32003, rxn32004, rxn32006, rxn37993, rxn37994, rxn38229, rxn38239
Thiamin diphosphate phosphohydrolase (rxn31790): H2O + TPP <=> Phosphate + 2 H+ + Thiamine phosphate. EC 3.6.1.15; dG'0 -5.0 +/- 1.8 kcal/mol (dGPredictor); KEGG R00615; MetaCyc RXN0-3542; BiGG TDP; Rhea 27998, 27999, 28000, 28001; also called thiamin pyrophosphatase; obsolete duplicate of rxn00436
GTP phosphohydrolase (rxn32003): H2O + GTP => Phosphate + GDP + H+. EC 3.6.1.15, 3.6.1.5, 3.6.5.1, 3.6.5.2, 3.6.5.3, 3.6.5.4, 3.6.5.5, 3.6.5.6; dG'0 -6.7 +/- 1.5 kcal/mol (dGPredictor); KEGG R00335; MetaCyc 3.6.5.1-RXN, 3.6.5.2-RXN, 3.6.5.3-RXN, 3.6.5.4-RXN, 3.6.5.5-RXN, 3.6.5.6-RXN; BiGG NTP3, NTP3pp; Rhea 19669, 19670, 19671, 19672; also called GTP phosphohydrolase (cell-regulating); GTP phosphohydrolase (signalling); GTP phosphohydrolase (vesicle-releasing); heterotrimeric G-protein GTPase; obsolete duplicate of rxn00241, rxn18911, rxn27617, rxn32004, rxn32006, rxn37993, rxn37994, rxn38229, rxn38239
3.6.5.1-RXN.r (rxn32004): H2O + GTP => Phosphate + GDP + H+. EC 3.6.1.15, 3.6.1.5, 3.6.5.1, 3.6.5.2, 3.6.5.3, 3.6.5.4, 3.6.5.5, 3.6.5.6; dG'0 -6.7 +/- 1.5 kcal/mol (dGPredictor); KEGG R00335; MetaCyc 3.6.5.1-RXN, 3.6.5.2-RXN, 3.6.5.3-RXN, 3.6.5.4-RXN, 3.6.5.5-RXN, 3.6.5.6-RXN; BiGG NTP3, NTP3pp; Rhea 19669, 19670, 19671, 19672; also called GTP phosphohydrolase; GTP phosphohydrolase (cell-regulating); GTP phosphohydrolase (signalling); GTP phosphohydrolase (vesicle-releasing); obsolete duplicate of rxn00241, rxn18911, rxn27617, rxn32003, rxn32006, rxn37993, rxn37994, rxn38229, rxn38239
3.6.5.3-RXN.m (rxn32006): H2O + GTP => Phosphate + GDP + H+. EC 3.6.1.15, 3.6.1.5, 3.6.5.1, 3.6.5.2, 3.6.5.3, 3.6.5.4, 3.6.5.5, 3.6.5.6; dG'0 -6.7 +/- 1.5 kcal/mol (dGPredictor); KEGG R00335; MetaCyc 3.6.5.1-RXN, 3.6.5.2-RXN, 3.6.5.3-RXN, 3.6.5.4-RXN, 3.6.5.5-RXN, 3.6.5.6-RXN; BiGG NTP3, NTP3pp; Rhea 19669, 19670, 19671, 19672; also called GTP phosphohydrolase; GTP phosphohydrolase (cell-regulating); GTP phosphohydrolase (signalling); GTP phosphohydrolase (vesicle-releasing); obsolete duplicate of rxn00241, rxn18911, rxn27617, rxn32003, rxn32004, rxn37993, rxn37994, rxn38229, rxn38239
3.6.5.4-RXN.e (rxn37993): H2O + GTP => Phosphate + GDP + H+. EC 3.6.1.15, 3.6.1.5, 3.6.5.1, 3.6.5.2, 3.6.5.3, 3.6.5.4, 3.6.5.5, 3.6.5.6; dG'0 -6.7 +/- 1.5 kcal/mol (dGPredictor); KEGG R00335; MetaCyc 3.6.5.1-RXN, 3.6.5.2-RXN, 3.6.5.3-RXN, 3.6.5.4-RXN, 3.6.5.5-RXN, 3.6.5.6-RXN; BiGG NTP3, NTP3pp; Rhea 19669, 19670, 19671, 19672; also called GTP phosphohydrolase; GTP phosphohydrolase (cell-regulating); GTP phosphohydrolase (signalling); GTP phosphohydrolase (vesicle-releasing); obsolete duplicate of rxn00241, rxn18911, rxn27617, rxn32003, rxn32004, rxn32006, rxn37994, rxn38229, rxn38239
3.6.5.3-RXN.n (rxn37994): H2O + GTP => Phosphate + GDP + H+. EC 3.6.1.15, 3.6.1.5, 3.6.5.1, 3.6.5.2, 3.6.5.3, 3.6.5.4, 3.6.5.5, 3.6.5.6; dG'0 -6.7 +/- 1.5 kcal/mol (dGPredictor); KEGG R00335; MetaCyc 3.6.5.1-RXN, 3.6.5.2-RXN, 3.6.5.3-RXN, 3.6.5.4-RXN, 3.6.5.5-RXN, 3.6.5.6-RXN; BiGG NTP3, NTP3pp; Rhea 19669, 19670, 19671, 19672; also called GTP phosphohydrolase; GTP phosphohydrolase (cell-regulating); GTP phosphohydrolase (signalling); GTP phosphohydrolase (vesicle-releasing); obsolete duplicate of rxn00241, rxn18911, rxn27617, rxn32003, rxn32004, rxn32006, rxn37993, rxn38229, rxn38239
ATPase (rxn38021): H2O + ATP => ADP + Phosphate + H+. EC 3.6.1.15, 3.6.1.3, 3.6.1.5, 3.6.1.8, 3.6.3.1, 3.6.3.10, 3.6.3.11, 3.6.3.12, 3.6.3.14, 3.6.3.15, 3.6.3.16, 3.6.3.17, 3.6.3.18, 3.6.3.19, 3.6.3.2, 3.6.3.20, 3.6.3.21, 3.6.3.22, 3.6.3.23, 3.6.3.24, 3.6.3.25, 3.6.3.26, 3.6.3.27, 3.6.3.28, 3.6.3.29, 3.6.3.3, 3.6.3.30, 3.6.3.31, 3.6.3.32, 3.6.3.33, 3.6.3.34, 3.6.3.35, 3.6.3.36, 3.6.3.37, 3.6.3.38, 3.6.3.39, 3.6.3.4, 3.6.3.40, 3.6.3.41, 3.6.3.42, 3.6.3.43, 3.6.3.44, 3.6.3.46, 3.6.3.47, 3.6.3.48, 3.6.3.49, 3.6.3.5, 3.6.3.50, 3.6.3.51, 3.6.3.52, 3.6.3.53, 3.6.3.54, 3.6.3.55, 3.6.3.6, 3.6.3.7, 3.6.3.8, 3.6.3.9, 3.6.4.1, 3.6.4.10, 3.6.4.11, 3.6.4.12, 3.6.4.13, 3.6.4.2, 3.6.4.3, 3.6.4.4, 3.6.4.5, 3.6.4.6, 3.6.4.7, 3.6.4.8, 3.6.4.9, 5.6.1.c, 5.6.1.d, 5.6.1.f, 5.6.1.g, 7.3.2.a, 7.3.2.f, 7.5.2.h, 7.5.2.j, 7.5.2.l, 7.6.2.c, 7.6.2.f; dG'0 -6.2 +/- 0.0 kcal/mol (openTECR); KEGG R00086, R10531; MetaCyc 3.6.3.11-RXN, 3.6.4.1-RXN, 3.6.4.11-RXN, 3.6.4.2-RXN, 3.6.4.3-RXN, 3.6.4.4-RXN; BiGG ATPM, ATPOBJ, FATP, NTP1, U214; Rhea 13065, 13066, 13067, 13068; also called ATP maintanence; ATP maintenance requirement; ATP maintenance requirment; ATP phosphohydrolase; obsolete duplicate of rxn00062, rxn11300, rxn27586, rxn27587, rxn27588, rxn27616, rxn38022, rxn38023, rxn38233
ATPase (rxn38022): H2O + ATP => ADP + Phosphate + H+. EC 3.6.1.15, 3.6.1.3, 3.6.1.5, 3.6.1.8, 3.6.3.1, 3.6.3.10, 3.6.3.11, 3.6.3.12, 3.6.3.14, 3.6.3.15, 3.6.3.16, 3.6.3.17, 3.6.3.18, 3.6.3.19, 3.6.3.2, 3.6.3.20, 3.6.3.21, 3.6.3.22, 3.6.3.23, 3.6.3.24, 3.6.3.25, 3.6.3.26, 3.6.3.27, 3.6.3.28, 3.6.3.29, 3.6.3.3, 3.6.3.30, 3.6.3.31, 3.6.3.32, 3.6.3.33, 3.6.3.34, 3.6.3.35, 3.6.3.36, 3.6.3.37, 3.6.3.38, 3.6.3.39, 3.6.3.4, 3.6.3.40, 3.6.3.41, 3.6.3.42, 3.6.3.43, 3.6.3.44, 3.6.3.46, 3.6.3.47, 3.6.3.48, 3.6.3.49, 3.6.3.5, 3.6.3.50, 3.6.3.51, 3.6.3.52, 3.6.3.53, 3.6.3.54, 3.6.3.55, 3.6.3.6, 3.6.3.7, 3.6.3.8, 3.6.3.9, 3.6.4.1, 3.6.4.10, 3.6.4.11, 3.6.4.12, 3.6.4.13, 3.6.4.2, 3.6.4.3, 3.6.4.4, 3.6.4.5, 3.6.4.6, 3.6.4.7, 3.6.4.8, 3.6.4.9, 5.6.1.c, 5.6.1.d, 5.6.1.f, 5.6.1.g, 7.3.2.a, 7.3.2.f, 7.5.2.h, 7.5.2.j, 7.5.2.l, 7.6.2.c, 7.6.2.f; dG'0 -6.2 +/- 0.0 kcal/mol (openTECR); KEGG R00086, R10531; MetaCyc 3.6.3.11-RXN, 3.6.4.1-RXN, 3.6.4.11-RXN, 3.6.4.2-RXN, 3.6.4.3-RXN, 3.6.4.4-RXN; BiGG ATPM, ATPOBJ, FATP, NTP1, U214; Rhea 13065, 13066, 13067, 13068; also called ATP maintanence; ATP maintenance requirement; ATP maintenance requirment; ATP phosphohydrolase; obsolete duplicate of rxn00062, rxn11300, rxn27586, rxn27587, rxn27588, rxn27616, rxn38021, rxn38023, rxn38233
ATPase (rxn38023): H2O + ATP => ADP + Phosphate + H+. EC 3.6.1.15, 3.6.1.3, 3.6.1.5, 3.6.1.8, 3.6.3.1, 3.6.3.10, 3.6.3.11, 3.6.3.12, 3.6.3.14, 3.6.3.15, 3.6.3.16, 3.6.3.17, 3.6.3.18, 3.6.3.19, 3.6.3.2, 3.6.3.20, 3.6.3.21, 3.6.3.22, 3.6.3.23, 3.6.3.24, 3.6.3.25, 3.6.3.26, 3.6.3.27, 3.6.3.28, 3.6.3.29, 3.6.3.3, 3.6.3.30, 3.6.3.31, 3.6.3.32, 3.6.3.33, 3.6.3.34, 3.6.3.35, 3.6.3.36, 3.6.3.37, 3.6.3.38, 3.6.3.39, 3.6.3.4, 3.6.3.40, 3.6.3.41, 3.6.3.42, 3.6.3.43, 3.6.3.44, 3.6.3.46, 3.6.3.47, 3.6.3.48, 3.6.3.49, 3.6.3.5, 3.6.3.50, 3.6.3.51, 3.6.3.52, 3.6.3.53, 3.6.3.54, 3.6.3.55, 3.6.3.6, 3.6.3.7, 3.6.3.8, 3.6.3.9, 3.6.4.1, 3.6.4.10, 3.6.4.11, 3.6.4.12, 3.6.4.13, 3.6.4.2, 3.6.4.3, 3.6.4.4, 3.6.4.5, 3.6.4.6, 3.6.4.7, 3.6.4.8, 3.6.4.9, 5.6.1.c, 5.6.1.d, 5.6.1.f, 5.6.1.g, 7.3.2.a, 7.3.2.f, 7.5.2.h, 7.5.2.j, 7.5.2.l, 7.6.2.c, 7.6.2.f; dG'0 -6.2 +/- 0.0 kcal/mol (openTECR); KEGG R00086, R10531; MetaCyc 3.6.3.11-RXN, 3.6.4.1-RXN, 3.6.4.11-RXN, 3.6.4.2-RXN, 3.6.4.3-RXN, 3.6.4.4-RXN; BiGG ATPM, ATPOBJ, FATP, NTP1, U214; Rhea 13065, 13066, 13067, 13068; also called ATP maintanence; ATP maintenance requirement; ATP maintenance requirment; ATP phosphohydrolase; obsolete duplicate of rxn00062, rxn11300, rxn27586, rxn27587, rxn27588, rxn27616, rxn38021, rxn38022, rxn38233
NUCLEOSIDE-TRIPHOSPHATASE-RXN.d (rxn38184): H2O + Nucleoside-Triphosphates <=> Phosphate + H+ + Nucleoside-Diphosphates. EC 3.6.1.15; MetaCyc NUCLEOSIDE-TRIPHOSPHATASE-RXN; also called nucleoside 5-triphosphatase; nucleoside triphosphate phosphohydrolase; nucleoside-5-triphosphate phosphohydrolase; nucleoside-triphosphatase; obsolete duplicate of rxn20465, rxn38191, rxn38199, rxn38207, rxn38215, rxn38223, rxn38232
NUCLEOSIDE-TRIPHOSPHATASE-RXN.d.maizeexp.DADP_DATP (rxn38185): H2O + dATP => Phosphate + H+ + dADP. EC 3.6.1.15; dG'0 -7.1 +/- 1.5 kcal/mol (dGPredictor); MetaCyc NUCLEOSIDE-TRIPHOSPHATASE-RXN, RXN-14214; BiGG NTP2; Rhea 51908, 51909, 51910, 51911; also called nucleoside 5-triphosphatase; nucleoside triphosphate phosphohydrolase; nucleoside-5-triphosphate phosphohydrolase; nucleoside-triphosphatase; obsolete duplicate of rxn10583, rxn38193, rxn38201, rxn38209, rxn38217, rxn38225, rxn38235
NUCLEOSIDE-TRIPHOSPHATASE-RXN.d.maizeexp.DCDP_DCTP (rxn38186): H2O + dCTP => Phosphate + H+ + dCDP. EC 3.6.1.15; dG'0 -6.7 +/- 1.5 kcal/mol (dGPredictor); MetaCyc NUCLEOSIDE-TRIPHOSPHATASE-RXN, RXN-14216; BiGG NTP6; Rhea 64948, 64949, 64950, 64951; also called nucleoside 5-triphosphatase; nucleoside triphosphate phosphohydrolase; nucleoside-5-triphosphate phosphohydrolase; nucleoside-triphosphatase; obsolete duplicate of rxn10584, rxn38194, rxn38202, rxn38210, rxn38218, rxn38226, rxn38236
NUCLEOSIDE-TRIPHOSPHATASE-RXN.d.maizeexp.DGDP_DGTP (rxn38187): H2O + dGTP => Phosphate + H+ + dGDP. EC 3.6.1.15; dG'0 -6.7 +/- 1.5 kcal/mol (dGPredictor); MetaCyc NUCLEOSIDE-TRIPHOSPHATASE-RXN, RXN-14217; BiGG NTP4; Rhea 64936, 64937, 64938, 64939; also called nucleoside 5-triphosphatase; nucleoside triphosphate phosphohydrolase; nucleoside-5-triphosphate phosphohydrolase; nucleoside-triphosphatase; obsolete duplicate of rxn09516, rxn38195, rxn38203, rxn38211, rxn38219, rxn38227, rxn38237
NUCLEOSIDE-TRIPHOSPHATASE-RXN.d.maizeexp.DUDP_DUTP (rxn38188): H2O + dUTP => Phosphate + H+ + dUDP. EC 3.6.1.15, 3.6.1.39; dG'0 -6.7 +/- 1.5 kcal/mol (dGPredictor); KEGG R02330; MetaCyc NUCLEOSIDE-TRIPHOSPHATASE-RXN, RXN-14219; BiGG NTP8; Rhea 64968, 64969, 64970, 64971; also called dUTP nucleotidohydrolase; nucleoside 5-triphosphatase; nucleoside triphosphate phosphohydrolase; nucleoside-5-triphosphate phosphohydrolase; obsolete duplicate of rxn01677, rxn38196, rxn38204, rxn38212, rxn38220, rxn38228, rxn38238
NUCLEOSIDE-TRIPHOSPHATASE-RXN.d.maizeexp.TDP_TTP (rxn38189): H2O + TTP => Phosphate + H+ + dTDP. EC 3.6.1.15, 3.6.1.39, 3.6.1.5; dG'0 -6.7 +/- 1.5 kcal/mol (dGPredictor); KEGG R02095; MetaCyc NUCLEOSIDE-TRIPHOSPHATASE-RXN, THYMIDINE-TRIPHOSPHATASE-RXN; BiGG NTP9, THTRIi; Rhea 19013, 19014, 19015, 19016; also called dTTP nucleotidohydrolase; dTTPase; deoxythymidine-5'-triphosphatase; nucleoside-triphosphatase (dTTP); obsolete duplicate of rxn01514, rxn38197, rxn38205, rxn38213, rxn38221, rxn38230, rxn38240
NUCLEOSIDE-TRIPHOSPHATASE-RXN.d.maizeexp.UDP_UTP (rxn38190): H2O + UTP => Phosphate + UDP + H+. EC 3.6.1.15, 3.6.1.39, 3.6.1.5; dG'0 -6.7 +/- 1.5 kcal/mol (dGPredictor); KEGG R00159; MetaCyc NUCLEOSIDE-TRIPHOSPHATASE-RXN, RXN-12196; BiGG NTP7; Rhea 64900, 64901, 64902, 64903; also called UTP phosphohydrolase; nucleoside-triphosphatase (UTP); unspecific diphosphate phosphohydrolase; obsolete duplicate of rxn00120, rxn38198, rxn38206, rxn38214, rxn38222, rxn38231, rxn38241
NUCLEOSIDE-TRIPHOSPHATASE-RXN.e (rxn38191): H2O + Nucleoside-Triphosphates <=> Phosphate + H+ + Nucleoside-Diphosphates. EC 3.6.1.15; MetaCyc NUCLEOSIDE-TRIPHOSPHATASE-RXN; also called nucleoside 5-triphosphatase; nucleoside triphosphate phosphohydrolase; nucleoside-5-triphosphate phosphohydrolase; nucleoside-triphosphatase; obsolete duplicate of rxn20465, rxn38184, rxn38199, rxn38207, rxn38215, rxn38223, rxn38232
NUCLEOSIDE-TRIPHOSPHATASE-RXN.e.maizeexp.CDP_CTP (rxn38192): H2O + CTP => Phosphate + H+ + CDP. EC 3.6.1.15, 3.6.1.5; dG'0 -6.7 +/- 1.5 kcal/mol (dGPredictor); KEGG R00569; MetaCyc NUCLEOSIDE-TRIPHOSPHATASE-RXN, RXN-12195; BiGG NTP5; Rhea 29387, 29388, 29389, 29390; also called CTP diphosphohydrolase; CTP phosphohydrolase; nucleoside-triphosphatase (CTP); unspecific diphosphate phosphohydrolase; obsolete duplicate of rxn00408, rxn22518, rxn38200, rxn38208, rxn38216, rxn38224, rxn38234
NUCLEOSIDE-TRIPHOSPHATASE-RXN.e.maizeexp.DADP_DATP (rxn38193): H2O + dATP => Phosphate + H+ + dADP. EC 3.6.1.15; dG'0 -7.1 +/- 1.5 kcal/mol (dGPredictor); MetaCyc NUCLEOSIDE-TRIPHOSPHATASE-RXN, RXN-14214; BiGG NTP2; Rhea 51908, 51909, 51910, 51911; also called nucleoside 5-triphosphatase; nucleoside triphosphate phosphohydrolase; nucleoside-5-triphosphate phosphohydrolase; nucleoside-triphosphatase; obsolete duplicate of rxn10583, rxn38185, rxn38201, rxn38209, rxn38217, rxn38225, rxn38235
NUCLEOSIDE-TRIPHOSPHATASE-RXN.e.maizeexp.DCDP_DCTP (rxn38194): H2O + dCTP => Phosphate + H+ + dCDP. EC 3.6.1.15; dG'0 -6.7 +/- 1.5 kcal/mol (dGPredictor); MetaCyc NUCLEOSIDE-TRIPHOSPHATASE-RXN, RXN-14216; BiGG NTP6; Rhea 64948, 64949, 64950, 64951; also called nucleoside 5-triphosphatase; nucleoside triphosphate phosphohydrolase; nucleoside-5-triphosphate phosphohydrolase; nucleoside-triphosphatase; obsolete duplicate of rxn10584, rxn38186, rxn38202, rxn38210, rxn38218, rxn38226, rxn38236
NUCLEOSIDE-TRIPHOSPHATASE-RXN.e.maizeexp.DGDP_DGTP (rxn38195): H2O + dGTP => Phosphate + H+ + dGDP. EC 3.6.1.15; dG'0 -6.7 +/- 1.5 kcal/mol (dGPredictor); MetaCyc NUCLEOSIDE-TRIPHOSPHATASE-RXN, RXN-14217; BiGG NTP4; Rhea 64936, 64937, 64938, 64939; also called nucleoside 5-triphosphatase; nucleoside triphosphate phosphohydrolase; nucleoside-5-triphosphate phosphohydrolase; nucleoside-triphosphatase; obsolete duplicate of rxn09516, rxn38187, rxn38203, rxn38211, rxn38219, rxn38227, rxn38237
NUCLEOSIDE-TRIPHOSPHATASE-RXN.e.maizeexp.DUDP_DUTP (rxn38196): H2O + dUTP => Phosphate + H+ + dUDP. EC 3.6.1.15, 3.6.1.39; dG'0 -6.7 +/- 1.5 kcal/mol (dGPredictor); KEGG R02330; MetaCyc NUCLEOSIDE-TRIPHOSPHATASE-RXN, RXN-14219; BiGG NTP8; Rhea 64968, 64969, 64970, 64971; also called dUTP nucleotidohydrolase; nucleoside 5-triphosphatase; nucleoside triphosphate phosphohydrolase; nucleoside-5-triphosphate phosphohydrolase; obsolete duplicate of rxn01677, rxn38188, rxn38204, rxn38212, rxn38220, rxn38228, rxn38238
NUCLEOSIDE-TRIPHOSPHATASE-RXN.e.maizeexp.TDP_TTP (rxn38197): H2O + TTP => Phosphate + H+ + dTDP. EC 3.6.1.15, 3.6.1.39, 3.6.1.5; dG'0 -6.7 +/- 1.5 kcal/mol (dGPredictor); KEGG R02095; MetaCyc NUCLEOSIDE-TRIPHOSPHATASE-RXN, THYMIDINE-TRIPHOSPHATASE-RXN; BiGG NTP9, THTRIi; Rhea 19013, 19014, 19015, 19016; also called dTTP nucleotidohydrolase; dTTPase; deoxythymidine-5'-triphosphatase; nucleoside-triphosphatase (dTTP); obsolete duplicate of rxn01514, rxn38189, rxn38205, rxn38213, rxn38221, rxn38230, rxn38240
NUCLEOSIDE-TRIPHOSPHATASE-RXN.e.maizeexp.UDP_UTP (rxn38198): H2O + UTP => Phosphate + UDP + H+. EC 3.6.1.15, 3.6.1.39, 3.6.1.5; dG'0 -6.7 +/- 1.5 kcal/mol (dGPredictor); KEGG R00159; MetaCyc NUCLEOSIDE-TRIPHOSPHATASE-RXN, RXN-12196; BiGG NTP7; Rhea 64900, 64901, 64902, 64903; also called UTP phosphohydrolase; nucleoside-triphosphatase (UTP); unspecific diphosphate phosphohydrolase; obsolete duplicate of rxn00120, rxn38190, rxn38206, rxn38214, rxn38222, rxn38231, rxn38241
NUCLEOSIDE-TRIPHOSPHATASE-RXN.m (rxn38199): H2O + Nucleoside-Triphosphates <=> Phosphate + H+ + Nucleoside-Diphosphates. EC 3.6.1.15; MetaCyc NUCLEOSIDE-TRIPHOSPHATASE-RXN; also called nucleoside 5-triphosphatase; nucleoside triphosphate phosphohydrolase; nucleoside-5-triphosphate phosphohydrolase; nucleoside-triphosphatase; obsolete duplicate of rxn20465, rxn38184, rxn38191, rxn38207, rxn38215, rxn38223, rxn38232
NUCLEOSIDE-TRIPHOSPHATASE-RXN.m.maizeexp.CDP_CTP (rxn38200): H2O + CTP => Phosphate + H+ + CDP. EC 3.6.1.15, 3.6.1.5; dG'0 -6.7 +/- 1.5 kcal/mol (dGPredictor); KEGG R00569; MetaCyc NUCLEOSIDE-TRIPHOSPHATASE-RXN, RXN-12195; BiGG NTP5; Rhea 29387, 29388, 29389, 29390; also called CTP diphosphohydrolase; CTP phosphohydrolase; nucleoside-triphosphatase (CTP); unspecific diphosphate phosphohydrolase; obsolete duplicate of rxn00408, rxn22518, rxn38192, rxn38208, rxn38216, rxn38224, rxn38234
NUCLEOSIDE-TRIPHOSPHATASE-RXN.m.maizeexp.DADP_DATP (rxn38201): H2O + dATP => Phosphate + H+ + dADP. EC 3.6.1.15; dG'0 -7.1 +/- 1.5 kcal/mol (dGPredictor); MetaCyc NUCLEOSIDE-TRIPHOSPHATASE-RXN, RXN-14214; BiGG NTP2; Rhea 51908, 51909, 51910, 51911; also called nucleoside 5-triphosphatase; nucleoside triphosphate phosphohydrolase; nucleoside-5-triphosphate phosphohydrolase; nucleoside-triphosphatase; obsolete duplicate of rxn10583, rxn38185, rxn38193, rxn38209, rxn38217, rxn38225, rxn38235
NUCLEOSIDE-TRIPHOSPHATASE-RXN.m.maizeexp.DCDP_DCTP (rxn38202): H2O + dCTP => Phosphate + H+ + dCDP. EC 3.6.1.15; dG'0 -6.7 +/- 1.5 kcal/mol (dGPredictor); MetaCyc NUCLEOSIDE-TRIPHOSPHATASE-RXN, RXN-14216; BiGG NTP6; Rhea 64948, 64949, 64950, 64951; also called nucleoside 5-triphosphatase; nucleoside triphosphate phosphohydrolase; nucleoside-5-triphosphate phosphohydrolase; nucleoside-triphosphatase; obsolete duplicate of rxn10584, rxn38186, rxn38194, rxn38210, rxn38218, rxn38226, rxn38236
NUCLEOSIDE-TRIPHOSPHATASE-RXN.m.maizeexp.DGDP_DGTP (rxn38203): H2O + dGTP => Phosphate + H+ + dGDP. EC 3.6.1.15; dG'0 -6.7 +/- 1.5 kcal/mol (dGPredictor); MetaCyc NUCLEOSIDE-TRIPHOSPHATASE-RXN, RXN-14217; BiGG NTP4; Rhea 64936, 64937, 64938, 64939; also called nucleoside 5-triphosphatase; nucleoside triphosphate phosphohydrolase; nucleoside-5-triphosphate phosphohydrolase; nucleoside-triphosphatase; obsolete duplicate of rxn09516, rxn38187, rxn38195, rxn38211, rxn38219, rxn38227, rxn38237
NUCLEOSIDE-TRIPHOSPHATASE-RXN.m.maizeexp.DUDP_DUTP (rxn38204): H2O + dUTP => Phosphate + H+ + dUDP. EC 3.6.1.15, 3.6.1.39; dG'0 -6.7 +/- 1.5 kcal/mol (dGPredictor); KEGG R02330; MetaCyc NUCLEOSIDE-TRIPHOSPHATASE-RXN, RXN-14219; BiGG NTP8; Rhea 64968, 64969, 64970, 64971; also called dUTP nucleotidohydrolase; nucleoside 5-triphosphatase; nucleoside triphosphate phosphohydrolase; nucleoside-5-triphosphate phosphohydrolase; obsolete duplicate of rxn01677, rxn38188, rxn38196, rxn38212, rxn38220, rxn38228, rxn38238